4 reactions in ModelSEED biochemistry, ordered through shared intermediates.

1. rxn41929 | unnamed reaction | NADP + (6Z,9Z,12Z,15Z)-3-hydroxy-2-[(2Z,5Z,8Z,11Z)-tetradeca-2,5,8,11-tetraen-1-yl]octadeca-6,9,12,15-tetraenoate <=> NADPH + H+ + hentriaconta-3,6,9,12,19,22,25,28-octaene-16-one-15-oate | dG'0 6.4 +/- 0.3 kcal/mol (eQuilibrator)
2. rxn47739 | unnamed reaction | H2O + 2 hexadeca-4,7,10,13-tetraene-1-oyl-CoA <=> 2 CoA + H+ + hentriaconta-3,6,9,12,19,22,25,28-octaene-16-one-15-oate | dG'0 -0.5 +/- 0.7 kcal/mol (eQuilibrator)
3. rxn43124 | unnamed reaction | ATP + (6Z,9Z,12Z,15Z)-3-hydroxy-2-[(2Z,5Z,8Z,11Z)-tetradeca-2,5,8,11-tetraen-1-yl]octadeca-6,9,12,15-tetraenoate <=> PPi + AMP + 3-[(3Z,6Z,9Z,12Z)-pentadeca-3,6,9,12-tetraen-1-yl]-4-[(2Z,5Z,8Z,11Z)-tetradeca-2,5,8,11-tetraen-1-yl]oxetan-2-one
4. rxn40618 | unnamed reaction | 3-[(3Z,6Z,9Z,12Z)-pentadeca-3,6,9,12-tetraen-1-yl]-4-[(2Z,5Z,8Z,11Z)-tetradeca-2,5,8,11-tetraen-1-yl]oxetan-2-one => CO2 + 3,6,9,12,15,19,22,25,28-hentriacontanonaene | EC 4.1.1.o

The MetaCyc pathway above is hentriaconta-3,6,9,12,15,19,22,25,28-nonaene biosynthesis.
Classes: Olefin Biosynthesis; Carbohydrate Biosynthesis